One subsystem of Smallbone2013 - Yeast metabolic model with linlog rate law (BioModels BIOMD0000000471), a genome-scale metabolic model of Saccharomyces cerevisiae S288C: 1 reaction.
The model assigns no subsystems; reactions are grouped by the KEGG pathway of their KEGG reaction, so a group may be only a fragment of its pathway.

- D-glucose 1-phosphate + UTP <=> diphosphate + UDP-D-glucose in the cell. UTP-glucose-1-phosphate uridylyltransferase, no gene assigned.

Subsystem: Galactose metabolism